A KEGG ortholog group

## Pathways
Protein processing in endoplasmic reticulum (map04141)

## Diseases
Spondyloepiphyseal dysplasia (H02462)
Cataract, alopecia, oral mucosal disorder, and psoriasis-like syndrome (H02955)

## Functional classification
KEGG Orthology (KO) > Brite Hierarchies > Protein families: metabolism > Peptidases and inhibitors
KEGG Orthology (KO) > Brite Hierarchies > Protein families: genetic information processing > Chaperones and folding catalysts
Enzymes > 3. Hydrolases > 3.4  Acting on peptide bonds (peptidases) > 3.4.21  Serine endopeptidases > 3.4.21.112  site-1 protease
Peptidases and inhibitors > Serine peptidases > Family S8: subtilisin family
Chaperones and folding catalysts > Intramolecular chaperones > Subtilisin family

This ortholog is membrane-bound transcription factor site-1 protease.
KEGG ortholog K08653
Symbol: MBTPS1
EC: 3.4.21.112

## Genes in model organisms
Homo sapiens (human): MBTPS1
Mus musculus (house mouse): Mbtps1
Drosophila melanogaster (fruit fly): S1P
Arabidopsis thaliana (thale cress): S1P
Rattus norvegicus (rat): Mbtps1
Danio rerio (zebrafish): mbtps1
Oryza sativa japonica (Japanese rice): 4340224

## References
Bartz R and Seemann J. Mitotic regulation of SREBP and ATF6 by separation of the Golgi and ER. Cell Cycle 7:2100-5 (2008) doi:10.4161/cc.7.14.6327
Toure BB et al. Biosynthesis and enzymatic characterization of human SKI-1/S1P and the processing of its inhibitory prosegment. J Biol Chem 275:2349-58 (2000) doi:10.1074/jbc.275.4.2349
